Possible Homo sapiens genes, matched automatically to the figure's text: ULK1, TSC1, TSC2, IRS1, RHEB, PTEN, PDK1, ATG13, ATG101, F3, ELF3, FOXO1, FOXO3

Caption: Schematic overview of the PI3K/AKT/mTOR signaling pathway. mTORC1 promotes mRNA translation (A), inhibits autophagy (B), promotes lipid synthesis-related genes and represses expression of apoptosis-related genes (C) through nutrient signals generated by growth factors such as insulin and insulin-like growth factor (D). IGF, insulin-like growth factor; Ptdlns(4,5)P2, phosphatidylinositol-4,5-bisphosphate; Ptdlns(3,4,5)P3, triphosphoinositide; IRS1, insulin receptor substrate 1; SGK, serum- and glucocorticoid-regulated kinase; FOXO, forkhead box protein O; RHEB, Ras homolog enriched in brain; ATG, autophagy-related; ULK1, UNC51-like kinase 1; FIP200, 200 kDa FAK family kinase-interacting protein; eIF, eukaryotic translation initiation factor; 4E-BP1, eIF4E-binding protein 1; S6K1, ribosomal S6 kinase; SKAR, S6K1 Aly/REF-like target; SREBP, sterol regulatory element-binding protein; PPARγ, peroxisome proliferator-activated receptor-γ. [Adapted from Zoncu et al. (139)]
Paper: Everolimus in pituitary tumor: a review of preclinical and clinical evidence. Zihong Yao, et al. Front Endocrinol (Lausanne). 2024;15(NA). PMC11682973, F1
Pathway figure: The PI3K/AKT/mTOR signaling pathway
